A drug

[Efficacy]
* Antihyperlipidemic

Name of this drug: Soysterol (JAN)
KEGG drug D04269
Also called: Tocool (TN)

[Classification]
* Classification of Japanese OTC drugs > Agents for circulatory system and blood > 23 Arteriosclerosis drugs (incl. linoleate and lecithin based drugs)
* Risk category of Japanese OTC drugs > Third-class OTC drugs > Inorganic and organic chemicals > Soysterol
* Rx-to-OTC switch list in Japan [br08314.html]

[Comment]
* Soysterol is unsaponifiable matter of soybean oil.

[Cross-references]
* PubChem: 47206204
